hypothetical protein (PA0920)

Organism: Pseudomonas aeruginosa PAO1
Location: Cytoplasmic Membrane
General function: phospholipid homeostasis
Specific function: alanylphosphatidylglycerol synthase activity